Curated chemical-gene interactions, Comparative Toxicogenomics Database
Organism: Rattus norvegicus

The compound results in decreased activity of protein:
- Comt (PMID 10064789)

Compound: Tropolone (MeSH D014334)
